A drug

## Properties
Formula: C15H15NO3
Exact mass: 257.1052
Mol weight: 257.28

## Efficacy
Anti-inflammatory, COX inhibitor

## Targets
PTGS1 (COX1)
PTGS2 (COX2)

## Pathways of the targets
Arachidonic acid metabolism (hsa00590)

## Class
Anti-inflammatory
DG01504  Nonsteroidal anti-inflammatory drug (NSAID)
DG01906  Anti-inflammatory drug, acetic acid derivatives

The drug described above: Tolmetin (USAN/INN)
KEGG drug D02355

## Classification
Anatomical Therapeutic Chemical (ATC) classification > M MUSCULO-SKELETAL SYSTEM > M01 ANTIINFLAMMATORY AND ANTIRHEUMATIC PRODUCTS > M01A ANTIINFLAMMATORY AND ANTIRHEUMATIC PRODUCTS, NON-STEROIDS > M01AB Acetic acid derivatives and related substances > M01AB03 Tolmetin
Anatomical Therapeutic Chemical (ATC) classification > M MUSCULO-SKELETAL SYSTEM > M02 TOPICAL PRODUCTS FOR JOINT AND MUSCULAR PAIN > M02A TOPICAL PRODUCTS FOR JOINT AND MUSCULAR PAIN > M02AA Antiinflammatory preparations, non-steroids for topical use > M02AA21 Tolmetin
Drug groups > Anti-inflammatory > DG01504  Nonsteroidal anti-inflammatory drug (NSAID) > DG01906  Anti-inflammatory drug, acetic acid derivatives > DG00747  Tolmetin
Target-based classification of drugs > Enzymes > Oxidoreductases (EC1) > Prostaglandin synthase > PTGS1 (COX1)
Target-based classification of drugs > Enzymes > Oxidoreductases (EC1) > Prostaglandin synthase > PTGS2 (COX2)

## Comment
Same as: C07149
ATC code: M01AB03 M02AA21
Chemical structure group: DG00747
Product (DG00747): D00158<US>

## Cross-references
CAS: 26171-23-3
PubChem: 7849414
ChEBI: 71941
PDB-CCD: TLT[PDBj]
LigandBox: D02355
J-GLOBAL: J20.519B
